22E-ergosta-5,7,22-trien-3beta-yl (9Z)-octadec-9-enoate (cpd33439) in ModelSEED biochemistry

formula C46H76O2, charge 0, mass 661.105; SMILES CCCCCCCC/C=C\CCCCCCCC(=O)O[C@H]1CC[C@@]2(C)C(=CC=C3[C@@H]4CC[C@H]([C@H](C)/C=C/[C@H](C)C(C)C)[C@@]4(C)CC[C@@H]32)C1; InChIKey VVZNLLXLOKRQPH-NZIRWOIASA-N

Synonyms: ergosteryl oleate

MetaCyc CPD-16017

Formed in:
- Ergosterol + cis-octadec-9-enoyl-coa <=> CoA + 22E-ergosta-5,7,22-trien-3beta-yl (9Z)-octadec-9-enoate (rxn40649, EC 2.3.1.26)
Consumed in:
- H2O + 22E-ergosta-5,7,22-trien-3beta-yl (9Z)-octadec-9-enoate => H+ + Oleate + Ergosterol (rxn47572)